Complex: CCT complex (chaperonin containing TCP1 complex), testis specific
Organism: Mus musculus
Source: CORUM 5.0

Subunits:
Cct2
Cct3
Cct4
Cct5
Cct6b
Cct7
Cct8
Tcp1